Glycan: (GlcNAc)2 (Man)15 (Asn)1
KEGG glycan G12625

[Properties]
Mass: 2838.5 (Asn)
Composition: (GlcNAc)2 (Man)15 (Asn)1

[Pathways]
Various types of N-glycan biosynthesis (map00513)
Metabolic pathways (map01100)

[Cross-references]
GlyTouCan: G35802OQ
JCGGDB: JCGG-STR016078
